Pathway figure: CMA contributes to maintaining calcium and mitochondrial homeostasis in skeletal muscle
Paper: The pleiotropic impact of chaperone-mediated autophagy on skeletal muscle integrity. Dimitra Dialynaki, et al. Autophagy. 2026 Apr 19;22(5). PMC13232992, F1
Candidate Homo sapiens genes, from OCR of the figure and alias matching: ATP2A1, ATP2A2, HSPA8, MCU, ITPR3

Caption: CMA contributes to maintaining calcium and mitochondrial homeostasis in skeletal muscle. (A) Schematic diagram of the structure of the sarcoendoplasmic reticulum (SR) calcium ATPase proteins ATP2A1 and ATP2A2. The 3D crystal structure shows the ATP2A1 (PDB: 2ZBD) and ATP2A2 (PDB: 7E7S) Ca2+ pumps as cartoons. The KFERQ-like motifs of ATP2A1 are depicted in the magnified panel on the right as orange (173LRVDQ177) and yellow (234KIRDQ238) sticks. The KFERQ-like motif of ATP2A2 is depicted in the magnified panel on the right as orange (173LRVDQ177) sticks. (B) The CMA pathway contributes to cellular homeostasis in skeletal muscles. HSPA8 surveils the protein quality and directly binds ATP2A/SERCA isoforms, targeting them to the lysosome for degradation. During aging, the CMA pathway declines due to the lysosomal instability of LAMP2A, leading to a reduced ATP2A turnover. The ATP2A aggregates, resulting from protein accumulation, disturb Ca2+ trafficking and storage in the SR and the stability of SR and mitochondrial calcium-transport proteins. The function of calcium-regulated proteins involved in mitochondrial pathways, such as the tricarboxylic acid (TCA) cycle and electron transport chain (ETC), is compromised, leading to elevated reactive oxygen species (ROS) accumulation, mitochondrial dysfunction, abnormal organelle morphology, and metabolic alterations. ITPR3, inositol 1,4,5-trisphosphate receptor type 3; MCU, mitochondrial calcium uniporter; VDAC, voltage dependent ion channel. (C) Schematic diagram depicting the age-related decline of the CMA pathway, which is associated with the deregulation of Ca2+ homeostasis, mitochondrial dysfunction, metabolic shifts, and the onset of myopathy in skeletal muscle
